Organisms with evidence: Dianthus caryophyllus
Source: PlantCyc 17.0

Reactions in order:
1. delphinidin-3-O-β-D-glucoside + 1-O-malyl-β-D-glucose => delphinidin 3-O-(6"-O-malyl-β-D-glucoside) + D-glucopyranose (EC 2.3.1)
   enzyme: delphinidin 3-O-glucoside-6"-O-malyltransferase [Dianthus caryophyllus], gene not recorded (protein anthocyanidin 3-O-glucoside-6"-O-malyltransferase); evidence: PMID 18471436. Note: Dianthus caryophyllus is known as the only plant possessing anthocyanins acylated with (S)-malate. The activity of an anthocyanin 3-O-glucoside-6"-O-malyltransferase (AMalT) has been identified in crude petal extracts of Dianthus caryophyllus. The AMalT carries out the acylation of anthocyanidin 3-O-glucosides utilizing the aliphatic acyl-glucose 1-O-malyl-β-D-glucose. AMalT was shown to acylate cyanidin-3-O-β-D-glucoside, pelargonidin-3-O-β-D-glucoside and delphinidin-3-O-β-D-glucoside yielding the corresponding cyanidin 3-O-(6"-O-malyl-β-D-glucoside), pelargonidin 3-O-(6"-O-malyl-β-D-glucoside) and delphinidin 3-O-(6"-O-malyl-β-D-glucoside) under the release of β-D-glucose. The acyl-glucose donor, i.e. 1-O-malyl-β-D-glucose has been extracted from petals indicating its endogenous occurrence. The AMalT activity was highest during flower development and could only be detected in petals of Dianthus.
2. pelargonidin-3-O-β-D-glucoside + 1-O-malyl-β-D-glucose => pelargonidin 3-O-(6"-O-malyl-β-D-glucoside) + D-glucopyranose (EC 2.3.1)
   enzyme: pelargonidin 3-O-glucoside-6"-O-malyltransferase [Dianthus caryophyllus], gene not recorded (protein anthocyanidin 3-O-glucoside-6"-O-malyltransferase); evidence: PMID 18471436. Note: Dianthus caryophyllus is known as the only plant possessing anthocyanins acylated with (S)-malate. The activity of an anthocyanin 3-O-glucoside-6"-O-malyltransferase (AMalT) has been identified in crude petal extracts of Dianthus caryophyllus. The AMalT carries out the acylation of anthocyanidin 3-O-glucosides utilizing the aliphatic acyl-glucose 1-O-malyl-β-D-glucose. AMalT was shown to acylate cyanidin-3-O-β-D-glucoside, pelargonidin-3-O-β-D-glucoside and delphinidin-3-O-β-D-glucoside yielding the corresponding cyanidin 3-O-(6"-O-malyl-β-D-glucoside), pelargonidin 3-O-(6"-O-malyl-β-D-glucoside) and delphinidin 3-O-(6"-O-malyl-β-D-glucoside) under the release of β-D-glucose. The acyl-glucose donor, i.e. 1-O-malyl-β-D-glucose has been extracted from petals indicating its endogenous occurrence. The AMalT activity was highest during flower development and could only be detected in petals of Dianthus.
3. cyanidin-3-O-β-D-glucoside + 1-O-malyl-β-D-glucose => cyanidin 3-O-(6"-O-malyl-β-D-glucoside) + D-glucopyranose (EC 2.3.1)
   enzyme: cyanidin 3-O-glucoside-6"-O-malyltransferase [Dianthus caryophyllus], gene not recorded (protein anthocyanidin 3-O-glucoside-6"-O-malyltransferase); evidence: PMID 18471436. Note: Dianthus caryophyllus is known as the only plant possessing anthocyanins acylated with (S)-malate. The activity of an anthocyanin 3-O-glucoside-6"-O-malyltransferase (AMalT) has been identified in crude petal extracts of Dianthus caryophyllus. The AMalT carries out the acylation of anthocyanidin 3-O-glucosides utilizing the aliphatic acyl-glucose 1-O-malyl-β-D-glucose. AMalT was shown to acylate cyanidin-3-O-β-D-glucoside, pelargonidin-3-O-β-D-glucoside and delphinidin-3-O-β-D-glucoside yielding the corresponding cyanidin 3-O-(6"-O-malyl-β-D-glucoside), pelargonidin 3-O-(6"-O-malyl-β-D-glucoside) and delphinidin 3-O-(6"-O-malyl-β-D-glucoside) under the release of β-D-glucose. The acyl-glucose donor, i.e. 1-O-malyl-β-D-glucose has been extracted from petals indicating its endogenous occurrence. The AMalT activity was highest during flower development and could only be detected in petals of Dianthus.

Pathway name: anthocyanidin 3-malylglucoside biosynthesis (acyl-glucose dependent)

Identifier: PWY-7261
Pathway class: Glycosylation; Anthocyanin Biosynthesis; Metabolic Clusters
Linked pathways: delphinidin-3-O-β-D-glucoside -> delphinidin diglucoside biosynthesis (acyl-glucose dependent); pelargonidin-3-O-β-D-glucoside -> pelargonidin diglucoside biosynthesis (acyl-glucose dependent); cyanidin-3-O-β-D-glucoside -> cyanidin diglucoside biosynthesis (acyl-glucose dependent)
Expected taxonomic range: Magnoliopsida
References: PMID 18476875, 16616872, 10846752, 12481098, 11140528, 18471436

Summary:
Anthocyanidins are core pigments for the flower coloration of plants. When glycosylated the more stable anthocyanins are formed. The only six types of anthocyanin aglycones form a plethora of thousands of anthocyanin derivatives by modifying their core structure through glycosylation, hydroxylation, acylation and methylation [PMID 18476875]. Acylation of anthocyanin molecules is realized by either aromatic or aliphatic acyl moieties. Aromatic acylation has been suggested to contribute to more bluer colors [PMID 10846752] while aliphatic acylation has been considered as a factor to stabilize the structure of anthocyanins [PMID 12481098]. There are two types of anthocyanin acyltransferases carrying out the acylation, the ones that utilize acyl-CoA's which belong to the BAHD family [PMID 16616872] and the other type that employ acyl-glucoses as acyl donors as first described in Daucus carota. Among the many acylated anthocyanins found in plants only Dianthus caryophyllus possesses anthocyanins acylated with (S)-malate [PMID 11140528]. This pathway describes the biosynthesis of anthocyanidin malylglucosides catalyzed by a anthocyanidin 3-O-glucoside-6"-O-malyltransferase (AMalT). The AMalT employs a aliphatic acyl-glucose, i.e. 1-O-malyl-β-D-glucose and accepts only anthocyanidin 3-glucosides forming basic pigments involved in the flower coloration of Dianthus caryophyllus [PMID 18471436].
